Role of Traditional Chinese Medicines by Wnt/Beta-Catenin Pathway Compared With Targeted Small Molecules in Colorectal Cancer Therapy
Potential Role of Traditional Chinese Medicines by Wnt/β-Catenin Pathway Compared With Targeted Small Molecules in Colorectal Cancer Therapy. Jinrong Chang, et al. Front Pharmacol. 2021;12:690501. PMC8350388, F1

Schematic illustration of the Wnt/β-catenin signaling pathway in CRC. (A) Inactive Wnt/β-catenin pathway. In the absence of Wnt ligands, destruction complex phosphylates ß-catenin and KRAS for ubiquitination and proteolytic degradation; (B) Active ß-catenin pathway and crosstalk with KRAS/ERK pathway. In the Wnt stimuli or APC loss, GSK3β becomes inactive status, leading to the high levels of cytoplasmic ß-catenin and KRAS. While KRAS mutations have a positive feedback loop with the level of cytoplasmic ß-catenin. In addition, RNF43 mutations can relieve the degradation of fizzled protein and activate Wnt/β-catenin pathway.

Text mining of the figure suggests these Homo sapiens genes: APC, GSK3B, CTNNB1, BTRC, KRAS, RNF43, EGF, EGFR, LGR5
